Reaction: a proteinogenic amino acid + Peptides-holder = Carboxypeptidase-C-Substrates + H2O
Not balanced or not checked.

The same reaction in each source database:
- ModelSEED: H2O + Carboxypeptidase-C-Substrates = Amino-Acids-20 + Peptides-holder

Names: carboxypeptidase C
EC numbers: 3.4.16.5 (carboxypeptidase C)
Source identifiers: ModelSEED rxn48290
MetaNetX MNXR187910
